Reaction: 1-14:0-2-lysophosphatidylcholine + (6Z,9Z,12Z)-octadecatrienoate = Phosphatidylcholine(14:0/18:3(6Z,9Z,12Z)) + H2O
Not balanced or not checked.
Compounds:
- 1-14:0-2-lysophosphatidylcholine (MNXM1091648; biggM:1agpc140)
- (6Z,9Z,12Z)-octadecatrienoate (MNXM3995; chebi:32391), C18H29O2, charge -1, SMILES CCCCC/C=C\C/C=C\C/C=C\CCCCC(=O)[O-]
- Phosphatidylcholine(14:0/18:3(6Z,9Z,12Z)) (MNXM1093709; biggM:pc140183n6)
- H2O (WATER; mnx:WATER), H2O, charge 0, SMILES [H]O[H]

The same reaction in each source database:
- BiGG: H+ + Gamma-linolenic acid + 1-14:0-2-lysophosphatidylcholine = H2O H2O + Phosphatidylcholine(14:0/18:3(6Z,9Z,12Z))

Names: Phospholipase A2 (14:0/18:3(6Z,9Z,12Z)) (phosphatidylcholine)

Source identifiers: BiGG PLA2PC_MYRS_GLNA_c
MetaNetX MNXR160900
